Ligand: ORG 214007-0
Type: synthetic organic

Targets:
- Glucocorticoid receptor [NR3C1] (agonist, partial agonist; pKi 8.7; human; PMID 23152771)
- Glucocorticoid receptor [NR3C1] (agonist, partial agonist; pEC50 8.3; human; PMID 23152771)